GDP-L-fucose synthase (TSTA3, UniProt Q13630)

Organism: Homo sapiens
EC: 1.1.1.271
Copies in the complex: 2

Function:
Two step NADP-dependent conversion of GDP-4-dehydro-6-deoxy-D-mannose to GDP-fucose, involving an epimerase and a reductase reaction.

Reactions catalysed:
GDP-L-fucose + NADP <=> GDP-4-Dehydro-6-deoxy-D-mannose + NADPH
GDP-4-Dehydro-6-deoxy-D-mannose + NADPH + Hydrogen Ion <=> GDP-L-fucose + NADP